Curated chemical-gene interactions, Comparative Toxicogenomics Database
Organism: Gallus gallus

Interactions in context:
- [the compound co-treated with phenylsaligenin cyclic phosphate] results in decreased activity of PNPLA6 protein (PMID 19778211)

Effects on cell and tissue processes:
- the compound promotes the reaction [phenylsaligenin cyclic phosphate results in decreased transmission of nerve impulse], in Motor Neurons (PMID 19778211)
- the compound results in decreased transmission of nerve impulse, in Motor Neurons (PMID 19778211)
- phenylsaligenin cyclic phosphate promotes the reaction [the compound results in decreased transmission of nerve impulse], in Motor Neurons (PMID 19778211)

Compound: Lasalocid (MeSH D007832)
